Reactions with no subsystem in Escherichia coli ETEC H10407
Subsystem of iETEC_1333, a genome-scale metabolic model of Escherichia coli ETEC H10407. It holds 8 reactions and 7 genes.

1. LPS heptose kinase II (LPS core synthesis)
   ATP + Heptosyl-phospho-heptosyl-heptosyl-kdo2-lipidA => ADP + H+ + Phospho-heptosyl-phospho-heptosyl-heptosyl-kdo2-lipidA  (cytosol)
   Genes: ETEC_3868

2. Glucosyltransferase II (LPS core synthesis)
   Galactosyl-glucosyl-inner core oligosaccharide lipid A + UDPglucose => Glucosyl-galactosyl-glucosyl-inner core oligosaccharide lipid A + H+ + UDP  (cytosol)
   Genes: ETEC_3870

3. Glucosyltransferase III (LPS core synthesis)
   Glucosyl-galactosyl-glucosyl-inner core oligosaccharide lipid A + UDPglucose => Glucosyl-glucosyl-galactosyl-glucosyl-inner core oligosaccharide lipid A + H+ + UDP  (cytosol)
   Genes: ETEC_3867

4. 3-hydroxyisobutyryl-CoA hydrolase, EC 3.1.2.4
   (S)-3-Hydroxyisobutyryl-CoA + H2O => 3-Hydroxy-2-methylpropanoate + CoA + H+  (cytosol)
   Genes: crt [ETEC_4555]

5. URFGTT, EC 2.1.1.163, 2.1.1.201
   2-Octaprenyl-6-methoxy-1,4-benzoquinone + S-Adenosyl-L-methionine => 2-Octaprenyl-3-methyl-6-methoxy-1,4-benzoquinone + S-Adenosyl-L-homocysteine + H+  (cytosol)
   Genes: ETEC_4110

6. (S)-Malate:(acceptor) oxidoreductase, EC 1.1.5.4
   FAD + L-Malate => FADH2 + Oxaloacetate  (cytosol)
   Genes: ETEC_2344

7. S-adenosylmethione:2-demethylmenaquinone methyltransferase
   2-Demethylmenaquinone 8 + S-Adenosyl-L-methionine => S-Adenosyl-L-homocysteine + H+ + Menaquinone 8  (cytosol)
   Genes: ETEC_4110

8. Phenylpyruvate:oxygen oxidoreductase (hydroxylating,decarboxylating), EC 1.13.11.27
   O2 + Phenylpyruvate => 2-Hydroxyphenylacetate + CO2  (cytosol)
   Genes: ETEC_4556

Genes: ETEC_3868, ETEC_3870, crt, ETEC_3867, ETEC_4110, ETEC_2344, ETEC_4556